IL-27-induced modulation of autoimmunity and its therapeutic potential
IL-27-induced modulation of autoimmunity and its therapeutic potential. Rakeshchandra R. Meka, et al. Autoimmun Rev. ;14(12):1131-1141. PMC4628569, Figure 3

The schematic pathways shown in the figure are derived from the findings of multiple studies described in the main text. The binding of IL-27 to its receptor leads to activation of JAK/STAT and P38/MAPK pathways. IL-27 can induce Th1 and Tr1 differentiation through multiple signaling pathways. Activation of STAT1 promotes Th1 differentiation either through activating T-bet or via upregulating membrane ICAM-1, which interacts with LFA-1 and signals via ERK. Another pathway of T-bet activation is through GADD45, leading to p38/MAPK activation. All these pathways of T-bet activation lead to IFN-γ secretion. SOCS3 represents one of the negative inhibitory loops for regulation of Th1 response. IL-27 signaling induces Tr1 differentiation by activating IL-10-related transcription factors Ahr and c-Maf. An additional pathway operates via Egr2 and Blimp-1. In addition, IL-27 can inhibit Foxp3 and suppress Treg generation.

Candidate Homo sapiens genes, from OCR of the figure and alias matching: ICAM1, JAK1, SOCS3, JAK2, TYK2, STAT1, STAT3, EGR2, FOXP3, AHR, GATA3, IL10
